Organism: Homo sapiens
Source: CORUM
Cell line: HeLa cells
Purification: affinity chromatography technology; molecular sieving
Reference: PMID 8692695

Subunits (2):
- RAD23B (RAD23 nucleotide excision repair protein B): UV excision repair protein RAD23 homolog B
- XPC (XPC complex subunit, DNA damage recognition and repair factor): DNA repair protein complementing XP-C cells

Complex: RAD23B-XPC complex
Synonyms: HHR23B-XPC complex
Functions: nucleotide-excision repair; DNA damage response
